Relations of Homo sapiens SRI in Comparative Toxicogenomics Database, through Pathway Commons
Gene-to-gene relations here were derived automatically, often by joining two papers through a shared chemical. They need not mean that one gene acts on the other.

SRI has its expression controlled by FGF2 [PMID 37664457]; NCOR1 [PMID 33930463]; RELA [PMID 33930463].
SRI has its state changed by ABCC1 [PMID 12018890, 23052202, 26598702]; AGL [PMID 24700805, 33930463]; AHR [PMID 8738555, 33930463]; AQP7 [PMID 11972053, 32406909]; AQP9 [PMID 11972053, 15336539, 16968895, 19100828, 19341753, 23563754 and 3 more]; AS3MT [PMID 28537708, 32406909]; CSF3 [PMID 22940758, 26598702]; CTSL [PMID 23968587, 32406909]; DEK [PMID 28558019, 33930463]; ESR1 [PMID 31520823, 33930463]; FAM66C [PMID 33930463, 34418280]; FGF21 [PMID 15902306, 33930463]; G3BP1 [PMID 33930463, 35945655]; GSTO1 [PMID 16930657, 32406909]; HNF1B [PMID 32623698, 33930463]; IGF1 [PMID 29330302, 33930463]; INS [PMID 3511099, 7956951, 8725009, 8895337, 9589670, 11162573 and 20 more]; KCND2 [PMID 33930463, 34418280]; LPL [PMID 20628023, 33930463]; MIR23B [PMID 33930463, 34418280]; NAT2 [PMID 33930463]; NR0B2 [PMID 22062806, 33930463]; NR1I2 [PMID 24204015, 26616219, 33930463]; NUPR1 [PMID 16822955, 33930463]; PKM [PMID 22574221, 33930463].
SRI has its state changed by PNP [PMID 12928150, 19248796, 32406909]; PON2 [PMID 16185677, 33930463]; PPARA [PMID 20404010, 33930463]; PPARG [PMID 32623698, 33930463]; RBP4 [PMID 31228551, 33930463]; RETN [PMID 14671216, 33930463]; RNASEL [PMID 24651439, 33930463]; SGK2 [PMID 24204015, 33930463]; SLC2A1 [PMID 17064664, 21265952, 23615963, 26598702, 33930463]; SLC5A1 [PMID 23927891, 33930463]; SLCO1B1 [PMID 16479312, 32406909]; TNF [PMID 7956951, 20943792, 33930463]; YWHAZ [PMID 33930463, 35945655].
SRI is affected by (-)-epigallocatechin 3-gallate [PMID 22079256]; 17beta-estradiol [PMID 19167446]; 5-aza-2'-deoxycytidine [PMID 17630775]; Arsenic [PMID 25304211]; Arsenic Trioxide [PMID 26598702]; Bisphenol B [PMID 34186270]; CGP 52608 [PMID 28238834]; Copper [PMID 20971185]; Enterolactone [PMID 19167446]; Glucose [PMID 33930463]; Lactic Acid [PMID 30851411]; all-trans-retinoic acid [PMID 15498508, 23830798]; alpha phellandrene [PMID 25075043]; aristolochic acid A [PMID 33212167]; arsenite(3-) [PMID 32406909]; benzo[a]pyrene [PMID 22316170]; benzo[a]pyrene diol epoxide I [PMID 20416286]; bisphenol A [PMID 28641223, 31601247, 37567409]; bisphenol F [PMID 34186270]; calcitriol [PMID 14996990]; chromium(6+) [PMID 30690063]; cobalt dichloride [PMID 19320972]; coumestrol [PMID 19167446]; cyclosporin A [PMID 20106945]; diethylstilbestrol [PMID 36621641].
SRI is affected by doxorubicin [PMID 29803840]; ethyl methanesulfonate [PMID 23649840]; formaldehyde [PMID 23649840]; glycidyl methacrylate [PMID 36641056]; ivermectin [PMID 32959892]; menadione [PMID 20044591]; methyl methanesulfonate [PMID 23649840]; methylmercury chloride [PMID 28001369]; methylparaben [PMID 31745603]; potassium chromate [PMID 22079256]; potassium dichromate [PMID 11678601]; tamibarotene [PMID 15498508, 17229644]; temozolomide [PMID 31758290]; tetrahydropalmatine [PMID 20109541]; valproic acid [PMID 23179753, 25979313, 27188386, 29154799].
SRI is in a complex with G3BP1; NCOR1; RELA; RORA.